# Xaa-Pro dipeptidase (gene PEPD, UniProt P12955, HMDBP01772, locus 19q13.11); also called Imidodipeptidase, Peptidase D, Prolidase, Proline dipeptidase, X-Pro dipeptidase

Organism: Homo sapiens
EC: 3.4.13.9
Location: Cytoplasmic
General function: Involved in cellular process
Specific function: Splits dipeptides with a prolyl or hydroxyprolyl residue in the C-terminal position. Plays an important role in collagen metabolism because the high level of iminoacids in collagen
Domains: AMP_N (PF05195), Peptidase_M24 (PF00557)

## Associated metabolites
Manganese; Glycylproline (PMID 16642978); Prolyl

## Gene Ontology
Function: aminopeptidase activity; exopeptidase activity; metalloexopeptidase activity; peptidase activity; peptidase activity, acting on l-amino acid peptides; metallopeptidase activity; manganese ion binding; cation binding; metal ion binding; binding; catalytic activity; hydrolase activity; ion binding; transition metal ion binding
Process: metabolic process; cellular process; macromolecule metabolic process; proteolysis; protein metabolic process

## References
PMID 15489334, PMID 15302935, PMID 19413330, PMID 16097034, PMID 11840567, PMID 2925654, PMID 2365824, PMID 8198124, PMID 8900231, PMID 12384772